MNXR106261: Mitochondrial Carrier (MC)

Reaction: cis-aconitate (MNXM1092518) [side 1] + oxalate (MNXM291) [side 2] = cis-aconitate (MNXM1092518) [side 2] + oxalate (MNXM291) [side 1]
Mass and charge balanced. Transport between compartments.
EC numbers: 2.A.29.7.2

The same reaction in each source database:
- BiGG r2380 (Mitochondrial Carrier (MC)): Oxalate [mitochondrion] + Cis-aconitate(3-); (1Z)-prop-1-ene-1,2,3-tricarboxylat [cytosol] = Oxalate [cytosol] + Cis-aconitate(3-); (1Z)-prop-1-ene-1,2,3-tricarboxylat [mitochondrion]
- VMH r2380: oxalate(2-) [cytosol] + cis-aconitate(3-) [mitochondrion] => cis-aconitate(3-) [cytosol] + oxalate(2-) [mitochondrion]
